# central kinetochore subunit OKP1
KEGG ortholog K11555
Symbol: OKP1

[Functional classification]
- KEGG Orthology (KO) > Brite Hierarchies > Protein families: genetic information processing > Chromosome and associated proteins
- Chromosome and associated proteins > Eukaryotic type > Centromeric chromatin formation proteins > Kinetochore proteins > COMA complex

[Genes in model organisms]
- Saccharomyces cerevisiae (budding yeast): OKP1

[References]
- Knockleby J and Vogel J. The COMA complex is required for Sli15/INCENP-mediated correction of defective kinetochore attachments. Cell Cycle 8:2570-7 (2009) PMID:19597337
